Reaction: Extracellular lipopolysaccharide group O:40 with a very long O antigen polysaccharide + undecaprenyl diphosphate = Periplasmic O antigen group O:40 polysaccharide with a very long chain length (100 repeat units) + Core oligosaccharide lipid A
Not balanced or not checked.
Compounds:
- Extracellular lipopolysaccharide group O:40 with a very long O antigen polysaccharide (MNXM1092125; biggM:LPS40_VL)
- undecaprenyl diphosphate (MNXM1364680; chebi:53042), C55H92O7P2, charge 0, SMILES CC(C)=CCCC(C)=CCCC(C)=CCCC(C)=CCCC(C)=CCCC(C)=CCCC(C)=CCCC(C)=CCCC(C)=CCCC(C)=CCCC(C)=CCOP(=O)(O)OP(=O)(O)O
- Periplasmic O antigen group O:40 polysaccharide with a very long chain length (100 repeat units) (MNXM1092333; biggM:OA40_VL)
- Core oligosaccharide lipid A (MNXM47647; biggM:colipa), C176H307N2O100P4, charge -7, SMILES CCCCCCCCCCCCCC(=O)OC(CCCCCCCCCCC)CC(=O)OC1C(NC(=O)CC(CCCCCCCCCCC)OC(=O)CCCCCCCCCCC)C(OCC2OC(OP(=O)([O-])O)C(NC(=O)CC(O)CCCCCCCCCCC)C(OC(=O)CC(O)CCCCCCCCCCC)C2O)OC(COC2(C(=O)[O-])CC(OC3(C(=O)[O-])CC(OC4(C(=O)[O-])CC(O)C(O)C(C(O)CO)O4)C(OC4OC(C)C(O)C(O)C4O)C(C(O)CO)O3)C(OC3OC(C(O)CO)C(OP(=O)([O-])O)C(OC4OC(C(O)COC5OC(C(O)CO)C(O)C(O)C5O)C(OP(=O)([O-])O)C(OC5OC(COC6OC(CO)C(O)C(O)C6O)C(O)C(OC6OC(CO)C(O)C(O)C6OC6OC(COC7OC(C(O)CO)C(O)C(O)C7O)C(O)C(O)C6O)C5O)C4O)C3O)C(C(O)CO)O2)C1OP(=O)([O-])O

The same reaction in each source database:
- BiGG: H+ + Undecaprenyl diphosphate + Extracellular lipopolysaccharide group O:40 with a very long O antigen polysaccharide = Core oligosaccharide lipid A + Periplasmic O antigen group O:40 polysaccharide with a very long chain length (100 repeat units)

Names: Very long O-antigen consisting of 100 repeat units group O:40 to lipopolysaccharide ligase

Source identifiers: BiGG OA40LVL
MetaNetX MNXR159935
